Curated chemical-gene interactions, Comparative Toxicogenomics Database
Organism: Rattus norvegicus

The compound results in decreased expression of mRNA:
- Tgfb1, Vasn (PMID 17028423)

The compound results in decreased activity of protein:
- Dhodh (PMID 9776318)

The compound results in increased expression of protein:
- Smad7 (PMID 17028423)

Interactions in context:
- the compound inhibits the reaction [DHODH protein results in increased oxidation of 4,5-dihydroorotic acid] (PMID 9776318)
- the compound inhibits the reaction [Ubiquinone affects the reaction [DHODH protein results in increased oxidation of 4,5-dihydroorotic acid]] (PMID 11248707)

Compound: 2-cyano-3-hydroxy-N-(4-(trifluoromethyl)phenyl)-2-hepten-6-ynamide (MeSH C115284)
